Reaction catalysed:
- 2 iodide + L-tyrosine + 2 NADP(+) = 3,5-diiodo-L-tyrosine + 2 NADPH + H(+)
Rhea reactions: 2 iodide + L-tyrosine + 2 NADP(+) = 3,5-diiodo-L-tyrosine + 2 NADPH + H(+) (RHEA:32479)
Cofactors recorded on its proteins: FMN (12)

Swiss-Prot proteins (12 in 12 organisms):
- Danio rerio (Zebrafish) (Brachydanio rerio): iyd (E7FDV5)
- Daphnia pulex (Water flea): DAPPUDRAFT_205384 (E9FR69)
- Drosophila melanogaster (Fruit fly): Iyd (E1JIB2)
- Haliscomenobacter hydrossis (strain ATCC 27775 / DSM 1100 / LMG 10767 / O): IYD (F4KU78)
- Homo sapiens (Human): IYD (Q6PHW0)
- Hydra vulgaris (Hydra) (Hydra attenuata): IYD (T2MBC4)
- Mus musculus (Mouse): Iyd (Q9DCX8)
- Nematostella vectensis (Starlet sea anemone): v1g105379 (A7S5D9)
- Pongo abelii (Sumatran orangutan) (Pongo pygmaeus abelii): IYD (Q5REW1)
- Rattus norvegicus (Rat): Iyd (Q5BK17)
- Sus scrofa (Pig): IYD (Q6TA49)
- Thermotoga neapolitana (strain ATCC 49049 / DSM 4359 / NBRC 107923 / NS-E): IYD (B9K712)

This is EC 1.21.1.1, iodotyrosine deiodinase.
Other names: iodotyrosine dehalogenase 1
Class: Oxidoreductases (EC 1.-.-.-) > Catalyzing the reaction X-H + Y-H = 'X-Y' (EC 1.21.-.-) > With NAD(+) or NADP(+) as acceptor (EC 1.21.1.-)
Comments:
- The enzyme activity has only been demonstrated in the direction of 3-deiodination.
- Formerly EC 1.22.1.1.
